bisphenol F
Gadus morhua, Comparative Toxicogenomics Database, MeSH C000611646

Bisphenol F results in increased secretion of protein:
- VTG3 (PMID 39087390)
